Reactions recorded in BMDB (Bos taurus)

PS(14:0/16:0) => PE(14:0/16:0) + Carbon dioxide; enzyme: phosphatidylserine decarboxylase proenzyme, mitochondrial
PS(14:0/16:1(9Z)) => PE(14:0/16:1(9Z)) + Carbon dioxide; enzyme: phosphatidylserine decarboxylase proenzyme, mitochondrial
PS(14:0/18:0) => PE(14:0/18:0) + Carbon dioxide; enzyme: phosphatidylserine decarboxylase proenzyme, mitochondrial
PS(14:0/18:1(9Z)) => PE(14:0/18:1(9Z)) + Carbon dioxide; enzyme: phosphatidylserine decarboxylase proenzyme, mitochondrial
PS(14:0/18:2(9Z,12Z)) => PE(14:0/18:2(9Z,12Z)) + Carbon dioxide; enzyme: phosphatidylserine decarboxylase proenzyme, mitochondrial
PS(14:0/18:3(9Z,12Z,15Z)) => PE(14:0/18:3(9Z,12Z,15Z)) + Carbon dioxide; enzyme: phosphatidylserine decarboxylase proenzyme, mitochondrial
PS(14:0/20:3(8Z,11Z,14Z)) => PE(14:0/20:3(8Z,11Z,14Z)) + Carbon dioxide; enzyme: phosphatidylserine decarboxylase proenzyme, mitochondrial
PS(14:0/20:4(5Z,8Z,11Z,14Z)) => PE(14:0/20:4(5Z,8Z,11Z,14Z)) + Carbon dioxide; enzyme: phosphatidylserine decarboxylase proenzyme, mitochondrial
PS(14:0/22:6(4Z,7Z,10Z,13Z,16Z,19Z)) => PE(14:0/22:6(4Z,7Z,10Z,13Z,16Z,19Z)) + Carbon dioxide; enzyme: phosphatidylserine decarboxylase proenzyme, mitochondrial
PS(14:1(9Z)/14:1(9Z)) => PE(14:1(9Z)/14:1(9Z)) + Carbon dioxide; enzyme: phosphatidylserine decarboxylase proenzyme, mitochondrial
PS(14:1(9Z)/16:0) => PE(14:1(9Z)/16:0) + Carbon dioxide; enzyme: phosphatidylserine decarboxylase proenzyme, mitochondrial
PS(14:1(9Z)/16:1(9Z)) => PE(14:1(9Z)/16:1(9Z)) + Carbon dioxide; enzyme: phosphatidylserine decarboxylase proenzyme, mitochondrial
PS(14:1(9Z)/18:0) => PE(14:1(9Z)/18:0) + Carbon dioxide; enzyme: phosphatidylserine decarboxylase proenzyme, mitochondrial
PS(14:1(9Z)/18:1(9Z)) => PE(14:1(9Z)/18:1(9Z)) + Carbon dioxide; enzyme: phosphatidylserine decarboxylase proenzyme, mitochondrial
PS(14:1(9Z)/18:2(9Z,12Z)) => PE(14:1(9Z)/18:2(9Z,12Z)) + Carbon dioxide; enzyme: phosphatidylserine decarboxylase proenzyme, mitochondrial
PS(14:1(9Z)/18:3(9Z,12Z,15Z)) => PE(14:1(9Z)/18:3(9Z,12Z,15Z)) + Carbon dioxide; enzyme: phosphatidylserine decarboxylase proenzyme, mitochondrial
PS(14:1(9Z)/20:3(8Z,11Z,14Z)) => PE(14:1(9Z)/20:3(8Z,11Z,14Z)) + Carbon dioxide; enzyme: phosphatidylserine decarboxylase proenzyme, mitochondrial
PS(14:1(9Z)/20:4(5Z,8Z,11Z,14Z)) => PE(14:1(9Z)/20:4(5Z,8Z,11Z,14Z)) + Carbon dioxide; enzyme: phosphatidylserine decarboxylase proenzyme, mitochondrial
PS(14:1(9Z)/22:6(4Z,7Z,10Z,13Z,16Z,19Z)) => PE(14:1(9Z)/22:6(4Z,7Z,10Z,13Z,16Z,19Z)) + Carbon dioxide; enzyme: phosphatidylserine decarboxylase proenzyme, mitochondrial
PS(16:0/16:1(9Z)) => PE(16:0/16:1(9Z)) + Carbon dioxide; enzyme: phosphatidylserine decarboxylase proenzyme, mitochondrial
PS(16:0/18:0) => PE(16:0/18:0) + Carbon dioxide; enzyme: phosphatidylserine decarboxylase proenzyme, mitochondrial
PS(16:0/18:1(11Z)) => PE(16:0/18:1(11Z)) + Carbon dioxide; enzyme: phosphatidylserine decarboxylase proenzyme, mitochondrial
PS(16:0/18:1(9Z)) => PE(16:0/18:1(9Z)) + Carbon dioxide; enzyme: phosphatidylserine decarboxylase proenzyme, mitochondrial
PS(16:0/18:2(9Z,12Z)) => PE(16:0/18:2(9Z,12Z)) + Carbon dioxide; enzyme: phosphatidylserine decarboxylase proenzyme, mitochondrial
PS(16:0/18:3(6Z,9Z,12Z)) => PE(16:0/18:3(6Z,9Z,12Z)) + Carbon dioxide; enzyme: phosphatidylserine decarboxylase proenzyme, mitochondrial
PS(16:0/18:3(9Z,12Z,15Z)) => PE(16:0/18:3(9Z,12Z,15Z)) + Carbon dioxide; enzyme: phosphatidylserine decarboxylase proenzyme, mitochondrial
PS(16:0/20:0) => PE(16:0/20:0) + Carbon dioxide; enzyme: phosphatidylserine decarboxylase proenzyme, mitochondrial
PS(16:0/20:1(11Z)) => PE(16:0/20:1(11Z)) + Carbon dioxide; enzyme: phosphatidylserine decarboxylase proenzyme, mitochondrial
PS(16:0/20:3(8Z,11Z,14Z)) => PE(16:0/20:3(8Z,11Z,14Z)) + Carbon dioxide; enzyme: phosphatidylserine decarboxylase proenzyme, mitochondrial
PS(16:0/20:4(5Z,8Z,11Z,14Z)) => PE(16:0/20:4(5Z,8Z,11Z,14Z)) + Carbon dioxide; enzyme: phosphatidylserine decarboxylase proenzyme, mitochondrial
PS(16:0/22:0) => PE(16:0/22:0) + Carbon dioxide; enzyme: phosphatidylserine decarboxylase proenzyme, mitochondrial
PS(16:0/22:1(13Z)) => PE(16:0/22:1(13Z)) + Carbon dioxide; enzyme: phosphatidylserine decarboxylase proenzyme, mitochondrial
PS(16:0/22:6(4Z,7Z,10Z,13Z,16Z,19Z)) => PE(16:0/22:6(4Z,7Z,10Z,13Z,16Z,19Z)) + Carbon dioxide; enzyme: phosphatidylserine decarboxylase proenzyme, mitochondrial
PS(16:1(9Z)/16:1(9Z)) => PE(16:1(9Z)/16:1(9Z)) + Carbon dioxide; enzyme: phosphatidylserine decarboxylase proenzyme, mitochondrial
PS(16:1(9Z)/18:0) => PE(16:1(9Z)/18:0) + Carbon dioxide; enzyme: phosphatidylserine decarboxylase proenzyme, mitochondrial
PS(16:1(9Z)/18:1(9Z)) => PE(16:1(9Z)/18:1(9Z)) + Carbon dioxide; enzyme: phosphatidylserine decarboxylase proenzyme, mitochondrial
PS(16:1(9Z)/18:2(9Z,12Z)) => PE(16:1(9Z)/18:2(9Z,12Z)) + Carbon dioxide; enzyme: phosphatidylserine decarboxylase proenzyme, mitochondrial
PS(16:1(9Z)/18:3(9Z,12Z,15Z)) => PE(16:1(9Z)/18:3(9Z,12Z,15Z)) + Carbon dioxide; enzyme: phosphatidylserine decarboxylase proenzyme, mitochondrial
PS(16:1(9Z)/20:3(8Z,11Z,14Z)) => PE(16:1(9Z)/20:3(8Z,11Z,14Z)) + Carbon dioxide; enzyme: phosphatidylserine decarboxylase proenzyme, mitochondrial
PS(16:1(9Z)/20:4(5Z,8Z,11Z,14Z)) => PE(16:1(9Z)/20:4(5Z,8Z,11Z,14Z)) + Carbon dioxide; enzyme: phosphatidylserine decarboxylase proenzyme, mitochondrial
PS(16:1(9Z)/22:6(4Z,7Z,10Z,13Z,16Z,19Z)) => PE(16:1(9Z)/22:6(4Z,7Z,10Z,13Z,16Z,19Z)) + Carbon dioxide; enzyme: phosphatidylserine decarboxylase proenzyme, mitochondrial
PS(18:0/18:0) => PE(18:0/18:0) + Carbon dioxide; enzyme: phosphatidylserine decarboxylase proenzyme, mitochondrial
PS(18:0/18:1(11Z)) => PE(18:0/18:1(11Z)) + Carbon dioxide; enzyme: phosphatidylserine decarboxylase proenzyme, mitochondrial
PS(18:0/18:1(9Z)) => PE(18:0/18:1(9Z)) + Carbon dioxide; enzyme: phosphatidylserine decarboxylase proenzyme, mitochondrial
PS(18:0/18:2(9Z,12Z)) => PE(18:0/18:2(9Z,12Z)) + Carbon dioxide; enzyme: phosphatidylserine decarboxylase proenzyme, mitochondrial
PS(18:0/18:3(6Z,9Z,12Z)) => PE(18:0/18:3(6Z,9Z,12Z)) + Carbon dioxide; enzyme: phosphatidylserine decarboxylase proenzyme, mitochondrial
PS(18:0/18:3(9Z,12Z,15Z)) => PE(18:0/18:3(9Z,12Z,15Z)) + Carbon dioxide; enzyme: phosphatidylserine decarboxylase proenzyme, mitochondrial
PS(18:0/20:0) => PE(18:0/20:0) + Carbon dioxide; enzyme: phosphatidylserine decarboxylase proenzyme, mitochondrial
PS(18:0/20:1(11Z)) => PE(18:0/20:1(11Z)) + Carbon dioxide; enzyme: phosphatidylserine decarboxylase proenzyme, mitochondrial
PS(18:0/20:3(8Z,11Z,14Z)) => PE(18:0/20:3(8Z,11Z,14Z)) + Carbon dioxide; enzyme: phosphatidylserine decarboxylase proenzyme, mitochondrial
PS(18:0/20:4(5Z,8Z,11Z,14Z)) => PE(18:0/20:4(5Z,8Z,11Z,14Z)) + Carbon dioxide; enzyme: phosphatidylserine decarboxylase proenzyme, mitochondrial
PS(18:0/20:4(8Z,11Z,14Z,17Z)) => PE(18:0/20:4(8Z,11Z,14Z,17Z)) + Carbon dioxide; enzyme: phosphatidylserine decarboxylase proenzyme, mitochondrial
PS(18:0/22:0) => PE(18:0/22:0) + Carbon dioxide; enzyme: phosphatidylserine decarboxylase proenzyme, mitochondrial
PS(18:0/22:1(13Z)) => PE(18:0/22:1(13Z)) + Carbon dioxide; enzyme: phosphatidylserine decarboxylase proenzyme, mitochondrial
PS(18:0/22:5(7Z,10Z,13Z,16Z,19Z)) => PE(18:0/22:5(7Z,10Z,13Z,16Z,19Z)) + Carbon dioxide; enzyme: phosphatidylserine decarboxylase proenzyme, mitochondrial
PS(18:0/22:6(4Z,7Z,10Z,13Z,16Z,19Z)) => PE(18:0/22:6(4Z,7Z,10Z,13Z,16Z,19Z)) + Carbon dioxide; enzyme: phosphatidylserine decarboxylase proenzyme, mitochondrial
PS(18:1(11Z)/18:1(11Z)) => PE(18:1(11Z)/18:1(11Z)) + Carbon dioxide; enzyme: phosphatidylserine decarboxylase proenzyme, mitochondrial
PS(18:1(11Z)/18:2(9Z,12Z)) => PE(18:1(11Z)/18:2(9Z,12Z)) + Carbon dioxide; enzyme: phosphatidylserine decarboxylase proenzyme, mitochondrial
PS(18:1(11Z)/18:3(6Z,9Z,12Z)) => PE(18:1(11Z)/18:3(6Z,9Z,12Z)) + Carbon dioxide; enzyme: phosphatidylserine decarboxylase proenzyme, mitochondrial
PS(18:1(11Z)/18:3(9Z,12Z,15Z)) => PE(18:1(11Z)/18:3(9Z,12Z,15Z)) + Carbon dioxide; enzyme: phosphatidylserine decarboxylase proenzyme, mitochondrial